EC 2.5.1.71: leachianone-G 2''-dimethylallyltransferase (BRENDA)
Reaction: dimethylallyl diphosphate + leachianone G = diphosphate + sophoraflavanone G
Class: Transferases > Transferring alkyl or aryl groups, other than methyl groups > Transferring alkyl or aryl groups, other than methyl groups (only sub-subclass identified to date)
Synonyms: leachianone G 2''-dimethylallyltransferase, LG 2''-dimethylallyltransferase, LGDT
MetaCyc pathways: sophoraflavanone G biosynthesis

Zhao, P.; Inoue, K.; Kouno, I.; Yamamoto, H. Characterization of leachianone G 2''-dimethylallyltransferase, a novel prenyl side-chain elongation enzyme for the formation of the lavandulyl group of sophoraflavanone G in Sophora flavescens Ait. cell suspension cultures (2003), Plant Physiol., 133, 1306-1313.
Organisms: Sophora flavescens
Reaction and mechanism: dimethylallyl diphosphate + leachianone G = diphosphate + sophoraflavanone G (reaction mechanism)
Natural substrates and products: dimethylallyl diphosphate + leachianone G -> diphosphate + sophoraflavanone G (the enzyme transfers a dimethylallyl group to the 2'' position of another dimethylallyl group attached at position 8 of leachianone G to form sophoraflavanone G, a branched monoterpenoid-conjugated flavanone characteristic to this plant)
Substrates and products: dimethylallyl diphosphate + euchrenone a7 -> diphosphate + ? (54% of the activity with leachianone G); dimethylallyl diphosphate + leachianone G -> diphosphate + sophoraflavanone G (the enzyme is a prenyl side-chain elongation enzyme, the enzyme transfers a dimethylallyl group to the 2'' position of another dimethylallyl group attached at position 8 of leachianone G to form sophoraflavanone G, a branched monoterpenoid-conjugated flavanone, the enzyme is absolutely specific for dimethylallyl diphosphate as prenyl donor and highly specific for leachianone G, the 2'-hydroxy function in leachianone G is indispensable to the activity); no activity with isopentenyl diphosphate and geranyl diphosphate as prenyl donors, and with kenusanone I, 8-dimethylallylnaringenin, and isovabachin as acceptor substrates, overview
Metals and ions: Ca2+ (25% of the activity with Mg2+); Co2+ (5% of the activity with Mg2+); Cu2+ (4% of the activity with Mg2+); Fe2+ (5% of the activity with Mg2+); Mg2+ (required, optimal at 10 mM, other divalent cations can only partially substitute for Mg2+, overview); Mn2+ (15% of the activity with Mg2+); Ni2+ (5% of the activity with Mg2+); Zn2+ (10% of the activity with Mg2+)
KM: 0.0023 mM for leachianone G (pH 8.8, 30°C); 0.059 mM for dimethylallyl diphosphate (pH 8.8, 30°C)
Specific activity: 0.00014 µmol/min/mg (crude cell extract); 0.06 µmol/min/mg (microsomes)
Localisation: chloroplast; membrane (bound, determination of enzyme distibution in membranes); subcellular localization of the enzymes involved in the biosynthetic route from naringenin to sophoraflavanone G, overview
Source tissue: cell suspension culture
pH optimum: 8.8
pH range: 7.9-10 (50% of maximal activity within this range, almost inactive at pH 6.8, pH profile, overview)
Temperature optimum: 30 °C (assay at)
Purification: native enzyme partially by microsome preparation
Names used: leachianone G 2''-dimethylallyltransferase; LG 2''-dimethylallyltransferase; LGDT